OR5A2 (olfactory receptor, family 5, subfamily A, member 2)
Signalling relations curated in SPIKE. Organism: Homo sapiens.

Member of: Olfactory receptors-F5 (family)